L-phenylalanine degradation in Pseudomonas syringae pv. tomato (strain ATCC BAA-871 / DC3000)

Class: Amino-acid degradation

Sub-pathway: acetoacetate and fumarate from L-phenylalanine
Step 4 of 6: Homogentisate 1,2-dioxygenase, gene hmgA (PSPTO_3551), UniProt Q87Z79, EC 1.13.11.5
  homogentisate + O2 = 4-maleylacetoacetate + H(+) [RHEA:15449]
  Cofactors: Fe cation
  Function: Involved in the catabolism of homogentisate (2,5-dihydroxyphenylacetate or 2,5-OH-PhAc), a central intermediate in the degradation of phenylalanine and tyrosine. Catalyzes the oxidative ring cleavage of the aromatic ring of homogentisate to yield maleylacetoacetate.
  Evidence for the pathway: by sequence model
